Reaction: 1-(5Z,8Z,11Z,14Z,17Z)-Eicosapentaenoyl-sn-glycerol-3-phosphate + CoA = (5Z,8Z,11Z,14Z,17Z)-eicosapentaenoyl-CoA + sn-glycerol 3-phosphate
Not balanced or not checked.
Compounds:
- 1-(5Z,8Z,11Z,14Z,17Z)-Eicosapentaenoyl-sn-glycerol-3-phosphate (MNXM1091660; biggM:1eicos58111417eg3p)
- CoA (MNXM727276; chebi:57287), C21H32N7O16P3S, charge -4, SMILES CC(C)(COP(=O)([O-])OP(=O)([O-])OC[C@H]1O[C@@H](N2C=NC3=C2N=CN=C3N)[C@H](O)[C@@H]1OP(=O)([O-])[O-])[C@@H](O)C(=O)NCCC(=O)NCCS
- (5Z,8Z,11Z,14Z,17Z)-eicosapentaenoyl-CoA (MNXM1105681; chebi:73862), C41H60N7O17P3S, charge -4, SMILES CC/C=C\C/C=C\C/C=C\C/C=C\C/C=C\CCCC(=O)SCCNC(=O)CCNC(=O)[C@H](O)C(C)(C)COP(=O)([O-])OP(=O)([O-])OC[C@H]1O[C@@H](N2C=NC3=C2N=CN=C3N)[C@H](O)[C@@H]1OP(=O)([O-])[O-]
- sn-glycerol 3-phosphate (MNXM66; chebi:57597), C3H7O6P, charge -2, SMILES O=P([O-])([O-])OC[C@H](O)CO

The same reaction in each source database:
- BiGG: Coenzyme A + 1-(5Z,8Z,11Z,14Z,17Z)-Eicosapentaenoyl-sn-glycerol-3-phosphate = Glycerol 3-phosphate + Timnodonyl coenzyme A

Names: Glycerol-3-phosphate: acyl-coa acyltransferase C20:5(5Z,8Z,11Z,14Z,17Z)

Source identifiers: BiGG G3PAT2055Z8Z11Z14Z17Z_c
MetaNetX MNXR157497
